# TauR regulon

Organism: Klebsiella pneumoniae subsp. pneumoniae MGH 78578
Source: RegPrecise 3
Regulator type: Transcription factor
Size: 4 genes in 1 operons
Method: comparative genomics reconstruction; positions are relative to the first gene's start codon

Regulated operons:
- KPN_00572-KPN_00573-KPN_00574-KPN_00575. Site: CTGACACAGC-(12)-CTGGCTCTAT at -188 (score 8.5). Genes: KPN_00572: Amino acid ABC transporter, periplasmic-binding protein; KPN_00573: Amino acid ABC transporter, inner membrane component; KPN_00574: Amino acid ABC transporter, membrane component; KPN_00575: Amino acid ABC transporter, ATP-binding component.

Biological process: Taurine utilization
Effector: Taurine
Regulator family: GntR/MocR
Regulator locus tag: KPN_00571
Regulog: TauR - Enterobacteriales
